Plata2010_P_falciparum_iTH366 (BioModels MODEL1007060000): Carbohydrates PentosePhosphateCycle
Organism: Plasmodium falciparum
14 reactions and 10 genes.

1. Phosphoglucomutase, EC 5.4.2.2
   D Glucose 1 phosphate <=> D Glucose 6 phosphate  (cytosol)
   Genes: PF10_0122

2. glucose-6-phosphate_dehydrogenase, EC 1.1.1.49
   D Glucose 6 phosphate + Nicotinamide adenine dinucleotide phosphate <=> 6 phospho D glucono 1 5 lactone + H_H + Nicotinamide adenine dinucleotide phosphate reduced  (cytosol)
   Genes: PF14_0511

3. 6-phosphogluconolactonase, EC 3.1.1.31
   6 phospho D glucono 1 5 lactone + H2O_H2O => 6 Phospho D gluconate + H_H  (cytosol)
   Genes: PF14_0511

4. phosphogluconate dehydrogenase (decarboxylating), EC 1.1.1.44
   6 Phospho D gluconate + Nicotinamide adenine dinucleotide phosphate => CO2_CO2 + Nicotinamide adenine dinucleotide phosphate reduced + D Ribulose 5 phosphate  (cytosol)
   Genes: PF14_0520

5. Ribulose-phosphate_3-epimerase, EC 5.1.3.1
   D Ribulose 5 phosphate <=> D Xylulose 5 phosphate  (cytosol)
   Genes: PFL0960w

6. transketolase, EC 2.2.1.1
   alpha D Ribose 5 phosphate + D Xylulose 5 phosphate <=> Glyceraldehyde 3 phosphate + Sedoheptulose 7 phosphate  (cytosol)
   Genes: PFF0530w

7. transaldolase, EC 2.2.1.2
   Glyceraldehyde 3 phosphate + Sedoheptulose 7 phosphate <=> D Erythrose 4 phosphate + D Fructose 6 phosphate  (cytosol)

8. transketolase, EC 2.2.1.1
   D Erythrose 4 phosphate + D Xylulose 5 phosphate <=> D Fructose 6 phosphate + Glyceraldehyde 3 phosphate  (cytosol)
   Genes: PFF0530w

9. Ribose-5-phosphate_isomerase, EC 5.3.1.6
   alpha D Ribose 5 phosphate <=> D Ribulose 5 phosphate  (cytosol)
   Genes: PFE0730c

10. ribose-phosphate_diphosphokinase, EC 2.7.6.1
   ATP_C10H12N5O13P3 + alpha D Ribose 5 phosphate <=> AMP_C10H12N5O7P + H_H + 5 Phospho alpha D ribose 1 diphosphate  (cytosol)
   Genes: (PF13_0143) or (PF13_0157)

11. Deoxyribose-phosphate_aldolase, EC 4.1.2.4
   2 Deoxy D ribose 5 phosphate => Acetaldehyde_C2H4O + Glyceraldehyde 3 phosphate  (cytosol)
   Genes: PF10_0210

12. Phosphoglucomutase, EC 5.4.2.2
   alpha D Ribose 1 phosphate <=> alpha D Ribose 5 phosphate  (cytosol)
   Genes: PF10_0122

13. Ribose 1-phosphokinase
   ATP_C10H12N5O13P3 + alpha D Ribose 1 phosphate => ADP_C10H12N5O10P2 + H_H + D Ribose 1 5 bisphosphate  (cytosol)

14. gluconokinase, EC 2.7.1.12
   ATP_C10H12N5O13P3 + D Gluconate => 6 Phospho D gluconate + ADP_C10H12N5O10P2 + H_H  (cytosol)
   Genes: PF13_0269

Genes: PF10_0122, PF10_0210, PF14_0511, PF14_0520, PF13_0143, PF13_0157, PFL0960w, PFE0730c, PFF0530w, PF13_0269